MNXR185781: reaction in the MetaNetX namespace

Reaction: glutarate (MNXM1021) + 2-oxoglutaryl-CoA(5-) (MNXM1370828) = glutaryl-CoA (MNXM1104451)
Not balanced or not checked.
Compounds:
- glutarate (MNXM1021; chebi:30921), C5H6O4, charge -2, SMILES O=C([O-])CCCC(=O)[O-]
- 2-oxoglutaryl-CoA(5-) (MNXM1370828; chebi:71349), C26H35N7O20P3S, charge -5, SMILES CC(C)(COP(=O)([O-])OP(=O)([O-])OC[C@H]1O[C@@H](N2C=NC3=C2N=CN=C3N)[C@H](O)[C@@H]1OP(=O)([O-])[O-])C(O)C(=O)NCCC(=O)NCCSC(=O)C(=O)CCC(=O)[O-]
- glutaryl-CoA (MNXM1104451; chebi:57378), C26H37N7O19P3S, charge -5, SMILES CC(C)(COP(=O)([O-])OP(=O)([O-])OC[C@H]1O[C@@H](N2C=NC3=C2N=CN=C3N)[C@H](O)[C@@H]1OP(=O)([O-])[O-])[C@@H](O)C(=O)NCCC(=O)NCCSC(=O)CCCC(=O)[O-]

The same reaction in each source database:
- ModelSEED rxn44531: Glutarate + 2-oxoglutaryl-CoA = Glutaryl-CoA
